# protein transport protein SEC23
KEGG ortholog K14006
Symbol: SEC23

## Pathways
- Protein processing in endoplasmic reticulum (map04141)

## Diseases
- Congenital dyserythropoietic anemia (H00917)
- Cranio-lenticulo-sutural dysplasia (H01105)
- Cowden syndrome (H01222)

## Functional classification
- KEGG Orthology (KO) > Brite Hierarchies > Protein families: genetic information processing > Membrane trafficking
- Membrane trafficking > Endoplasmic reticulum (ER) - Golgi transport > Forward pathways > Coat protein complex II (COP-II)

## Genes in model organisms
- Homo sapiens (human): SEC23B, SEC23A
- Mus musculus (house mouse): Sec23a, Sec23b
- Drosophila melanogaster (fruit fly): Sec23
- Caenorhabditis elegans (nematode): sec-23
- Saccharomyces cerevisiae (budding yeast): SEC23
- Arabidopsis thaliana (thale cress): AT1G05520, AT2G21630, AT3G23660, AT4G14160, AT5G43670
- Rattus norvegicus (rat): Sec23b, Sec23a
- Danio rerio (zebrafish): sec23b, sec23a
- Schizosaccharomyces pombe (fission yeast): sec231, sec2302
- Oryza sativa japonica (Japanese rice): 4334068, 4345819, 4347283, 4350403

## Cross-references
- COG: COG5047

## References
- Lederkremer GZ et al. Structure of the Sec23p/24p and Sec13p/31p complexes of COPII. Proc Natl Acad Sci U S A 98:10704-9 (2001) doi:10.1073/pnas.191359398
- Cai H et al. TRAPPI tethers COPII vesicles by binding the coat subunit Sec23. Nature 445:941-4 (2007) doi:10.1038/nature05527
